MNXR193099: reaction in the MetaNetX namespace

Reaction: a dec-9-enoyl-[acyl-carrier protein] + 2 a reduced ferredoxin [iron-sulfur] cluster + 2 H(+) + O2 = a dec-9-ynoyl-[acyl-carrier protein] + 2 an oxidized ferredoxin [iron-sulfur] cluster + 2 H2O
Mass and charge balanced.
Compounds:
- a dec-9-enoyl-[acyl-carrier protein] (MNXM1133935; metacycM:9-Decenoyl-ACPs), C24H41N3O9PS*2, charge -1, SMILES [*]N[C@@H](COP(=O)([O-])OCC(C)(C)[C@@H](O)C(=O)NCCC(=O)NCCSC(=O)CCCCCCCC=C)C([*])=O
- a reduced ferredoxin [iron-sulfur] cluster (MNXM169; metacycM:Reduced-ferredoxins), Fe2S2*8, charge 1, SMILES [*][*][Fe+2]1([*][*])[S-2][Fe+3]([*][*])([*][*])[S-2]1
- H(+) (MNXM1; mnx:PROTON), H, charge 1, SMILES [H+]
- O2 (MNXM735438; chebi:15379), O2, charge 0, SMILES O=O
- a dec-9-ynoyl-[acyl-carrier protein] (MNXM1133936; metacycM:9-Decynoyl-ACPs), C24H39N3O9PS*2, charge -1, SMILES [*]N[C@@H](COP(=O)([O-])OCC(C)(C)[C@@H](O)C(=O)NCCC(=O)NCCSC(=O)CCCCCCCC#C)C([*])=O
- an oxidized ferredoxin [iron-sulfur] cluster (MNXM178; metacycM:Oxidized-ferredoxins), Fe2S2*8, charge 2, SMILES [*][*][Fe+3]1([*][*])[S-2][Fe+3]([*][*])([*][*])[S-2]1
- H2O (WATER; mnx:WATER), H2O, charge 0, SMILES [H]O[H]

The same reaction in each source database:
- MetaCyc RXN-21397: a dec-9-enoyl-[acyl-carrier protein] + 2 a reduced ferredoxin [iron-sulfur] cluster + dioxygen + 2 H+ => a dec-9-ynoyl-[acyl-carrier protein] + 2 an oxidized ferredoxin [iron-sulfur] cluster + 2 H2O
